Relations of Homo sapiens PCM1 in PhosphoSitePlus, through Pathway Commons

PCM1 has its phosphorylation controlled by PLK4 [PMID 18212344, 19664995, 20068231, 23186163, 23749302, 23911959 and 5 more].